MNXR118746: reaction in the MetaNetX namespace

Reaction: 4-demethylwyosine37 in tRNAPhe + S-adenosyl-L-methionine = isowyosine37 in tRNAPhe + S-adenosyl-L-homocysteine + H(+)
Mass and charge balanced.
Compounds:
- 4-demethylwyosine37 in tRNAPhe (MNXM1101032; metacycM:tRNAPhe-Containing-4-demethylwyosine-37), C13H13N5O11P2*2, charge -2, SMILES [*]OP(=O)([O-])OC[C@H]1O[C@@H](N2C=NC3=C2NC2=NC(C)=CN2C3=O)[C@H](O)[C@@H]1OP(=O)([O-])O[*]
- S-adenosyl-L-methionine (MNXM1363767; chebi:59789), C15H23N6O5S, charge 1, SMILES C[S+](CC[C@H]([NH3+])C(=O)[O-])C[C@H]1O[C@@H](N2C=NC3=C2N=CN=C3N)[C@H](O)[C@@H]1O
- isowyosine37 in tRNAPhe (MNXM1101056; metacycM:tRNAPhe-Containing-isowyosine-37), C14H15N5O11P2*2, charge -2, SMILES [*]OP(=O)([O-])OC[C@H]1O[C@@H](N2C=NC3=C2NC2=NC(C)=C(C)N2C3=O)[C@H](O)[C@@H]1OP(=O)([O-])O[*]
- S-adenosyl-L-homocysteine (MNXM1102167; chebi:57856), C14H20N6O5S, charge 0, SMILES NC1=NC=NC2=C1N=CN2[C@@H]1O[C@H](CSCC[C@H]([NH3+])C(=O)[O-])[C@@H](O)[C@H]1O
- H(+) (MNXM1; mnx:PROTON), H, charge 1, SMILES [H+]
EC numbers: 2.1.1

The same reaction in each source database:
- MetaCyc RXN-14526: S-adenosyl-L-methionine + 4-demethylwyosine37 in tRNAPhe => isowyosine37 in tRNAPhe + S-adenosyl-L-homocysteine + H+
- ModelSEED rxn46971: S-Adenosyl-L-methionine + tRNAPhe-Containing-4-demethylwyosine-37 = S-Adenosyl-homocysteine + H+ + tRNAPhe-Containing-isowyosine-37
